Synchronization of central carbon enzyme and metabolite abundance with cell cycle phases
Building blocks are synthesized on demand during the yeast cell cycle. Kate Campbell, et al. Proc Natl Acad Sci U S A. 2020 Apr 7;117(14):7575-7583. PMC7149230, F5

Synchronization of central carbon enzyme and metabolite abundance with cell cycle phases. (A) Glycolysis, TCA, and the pentose phosphate pathway with periodic enzyme abundance represented by colored connections between metabolites according to cell cycle phase they demonstrate peak abundance in (G1, gray; S, orange; G2/M, blue). Examples of periodic metabolites with neighboring periodic enzymes are also shown in subpanels. Points reflect individual replicates, with line representing a loess curve fitted to replicate abundance values for each time point, with span for fitting each local regression = 0.6. CI for regression line is 95%. (B) As in A but for the branched chain amino acid biosynthetic pathway. (C) Amino acid abundance grouped according to the cell cycle phase where each amino acid demonstrates peak abundance. a.u., arbitrary units; pg CDW, picogram of cell dry weight.

Text mining of the figure suggests these Homo sapiens genes: PGM1, TPI1, ENO2, MDH1, CIT, MAL, ACO2
